grixazone biosynthesis (BRENDA pathway; reactions matched in BKMS-react)

- 3-amino-4-hydroxybenzoate synthase (EC 4.1.99.20); no enzyme assigned: 2-amino-4,5-dihydroxy-6-oxo-7-(phosphooxy)heptanoate = 3-amino-4-hydroxybenzoate + phosphate + 2 H2O
   note: natural substrates
   ids: MetaCyc RXN-13866; SABIO-RK 12674; BRENDA BR50715
- 2-amino-4,5-dihydroxy-6-oxo-7-(phosphooxy)heptanoate synthase (EC 4.1.2.56); no enzyme assigned: 2-amino-4,5-dihydroxy-6-oxo-7-(phosphooxy)heptanoate = glycerone phosphate + L-aspartate 4-semialdehyde
   note: natural substrates
   ids: MetaCyc RXN-13865; SABIO-RK 12673; BRENDA BR50999
- grixazone synthase (EC 1.10.3.15): 2 3-amino-4-hydroxybenzoate + N-acetyl-L-cysteine + 2 O2 = grixazone B + 4 H2O + CO2
   note: natural substrates
   ids: MetaCyc RXN-15414; BRENDA BR51024
Gene names in square brackets are Swiss-Prot proteins with that EC number.